heat shock protein 110kDa
KEGG ortholog K09485
Symbol: HSP110

[Pathways]
* Protein processing in endoplasmic reticulum (map04141)

[Functional classification]
* KEGG Orthology (KO) > Brite Hierarchies > Protein families: genetic information processing > Chaperones and folding catalysts
* Chaperones and folding catalysts > Heat shock proteins > HSP110

[Genes in model organisms]
* Homo sapiens (human): HSPH1, HSPA4L
* Mus musculus (house mouse): Hsph1, Hspa4l
* Drosophila melanogaster (fruit fly): Hsp110
* Caenorhabditis elegans (nematode): hsp-110
* Saccharomyces cerevisiae (budding yeast): SSE2, SSE1
* Rattus norvegicus (rat): Hsph1, Hspa4l
* Danio rerio (zebrafish): hsph1, hspa4l

[References]
* Yamagishi N et al. Hsp105alpha suppresses Hsc70 chaperone activity by inhibiting Hsc70 ATPase activity. J Biol Chem 279:41727-33 (2004) doi:10.1074/jbc.M407947200
